Cdc28p/Clb2p complex
Organism: Saccharomyces cerevisiae S288C
Source: CYC2008 curated catalogue

Subunits:
CDC28
CLB2

Method: Traceable author statement
References: PMID 8319908